Pyridoxine 5'-phosphate biosynthesis in Akkermansia muciniphila (strain ATCC BAA-835 / DSM 22959 / JCM 33894 / BCRC 81048 / CCUG 64013 / CIP 107961 / Muc)

Class: Cofactor biosynthesis

Sub-pathway: pyridoxine 5'-phosphate from D-erythrose 4-phosphate
Step 5 of 5: Pyridoxine 5'-phosphate synthase, gene pdxJ (Amuc_1207), UniProt B2URE7, EC 2.6.99.2
  3-amino-2-oxopropyl phosphate + 1-deoxy-D-xylulose 5-phosphate = pyridoxine 5'-phosphate + phosphate + 2 H2O + H(+) [RHEA:15265]
  Location: Cytoplasm
  Function: Catalyzes the complicated ring closure reaction between the two acyclic compounds 1-deoxy-D-xylulose-5-phosphate (DXP) and 3-amino-2-oxopropyl phosphate (1-amino-acetone-3-phosphate or AAP) to form pyridoxine 5'-phosphate (PNP) and inorganic phosphate.
  Evidence for the pathway: by sequence model
